Organism: Vesicomyosocius okutanii subsp. Calyptogena okutanii (strain HA)

Sub-pathway: precorrin-2 from uroporphyrinogen III
Step 1 of 1: Siroheme synthase, gene cysG (COSY_0254), UniProt A5CXE4, EC 2.1.1.107, 1.3.1.76, 4.99.1.4
  uroporphyrinogen III + 2 S-adenosyl-L-methionine = precorrin-2 + 2 S-adenosyl-L-homocysteine + H(+) [RHEA:32459]
  precorrin-2 + NAD(+) = sirohydrochlorin + NADH + 2 H(+) [RHEA:15613]
  siroheme + 2 H(+) = sirohydrochlorin + Fe(2+) [RHEA:24360]
  Evidence for the pathway: by sequence model

Sub-pathway: sirohydrochlorin from precorrin-2
Step 1 of 1: Siroheme synthase, gene cysG (COSY_0254), UniProt A5CXE4, EC 2.1.1.107, 1.3.1.76, 4.99.1.4
  uroporphyrinogen III + 2 S-adenosyl-L-methionine = precorrin-2 + 2 S-adenosyl-L-homocysteine + H(+) [RHEA:32459]
  precorrin-2 + NAD(+) = sirohydrochlorin + NADH + 2 H(+) [RHEA:15613]
  siroheme + 2 H(+) = sirohydrochlorin + Fe(2+) [RHEA:24360]
  Function: Multifunctional enzyme that catalyzes the SAM-dependent methylations of uroporphyrinogen III at position C-2 and C-7 to form precorrin-2 via precorrin-1. Then it catalyzes the NAD-dependent ring dehydrogenation of precorrin-2 to yield sirohydrochlorin. Finally, it catalyzes the ferrochelation of sirohydrochlorin to yield siroheme.
  Evidence for the pathway: by sequence model

Sub-pathway: siroheme from sirohydrochlorin
Step 1 of 1: Siroheme synthase, gene cysG (COSY_0254), UniProt A5CXE4, EC 2.1.1.107, 1.3.1.76, 4.99.1.4
  uroporphyrinogen III + 2 S-adenosyl-L-methionine = precorrin-2 + 2 S-adenosyl-L-homocysteine + H(+) [RHEA:32459]
  precorrin-2 + NAD(+) = sirohydrochlorin + NADH + 2 H(+) [RHEA:15613]
  siroheme + 2 H(+) = sirohydrochlorin + Fe(2+) [RHEA:24360]
  Function: Multifunctional enzyme that catalyzes the SAM-dependent methylations of uroporphyrinogen III at position C-2 and C-7 to form precorrin-2 via precorrin-1. Then it catalyzes the NAD-dependent ring dehydrogenation of precorrin-2 to yield sirohydrochlorin. Finally, it catalyzes the ferrochelation of sirohydrochlorin to yield siroheme.
  Evidence for the pathway: by sequence model

Pathway: siroheme biosynthesis (porphyrin-containing compound metabolism) in Vesicomyosocius okutanii subsp. Calyptogena okutanii (strain HA).
